An enzyme class
Reactions measured:
- D-Ribulose 5-phosphate + Formaldehyde <-> D-Arabino-6-hexulose 3-phosphate

EC 4.1.2.43, 3-hexulose-6-phosphate synthase (SABIO-RK enzyme)
Other names: D-arabino-hex-3-ulose-6-phosphate formaldehyde-lyase (D-ribulose-5-phosphate-forming); D-arabino-3-hexulose 6-phosphate formaldehyde-lyase; 3-hexulosephosphate synthase; 3-hexulose phosphate synthase; HPS
Class: Lyases > Carbon-carbon lyases > Aldehyde-lyases